Cpt1c, carnitine palmitoyltransferase 1c (Mus musculus)
=======================================================

Lipid-related gene in the LIPID MAPS Proteome Database (LMP002774). Gene ID 78070. UniProt Q8BGD5.

Synonyms: 6530437J22Rik; 9630004I06Rik
Alternate names: carnitine O-palmitoyltransferase 1, brain isoform; CPT IC; CPT1-B; CPTI-B; CPT I-C; carnitine palmitoyltransferase 1, brain; carnitine O-palmitoyltransferase I, brain isoform
Map Location: 7 B2 7
EC Number: 2.3.1.21
Catalytic Activity: Palmitoyl-CoA + L-carnitine = CoA + L- palmitoylcarnitine.
Pathway: Lipid metabolism; fatty acid beta-oxidation.
Similarity: Belongs to the carnitine/choline acetyltransferase family. {ECO:0000305}.
Subcellular Location: Mitochondrion outer membrane {ECO:0000250}; Multi-pass membrane protein {ECO:0000250}. Cell junction, synapse {ECO:0000305 PubMed:22632720}.
Subunit: Peripherally associated with AMPAR complex. AMPAR complex consists of an inner core made of 4 pore-forming GluA/GRIA proteins (GRIA1, GRIA2, GRIA3 and GRIA4) and 4 major auxiliary subunits arranged in a twofold symmetry. One of the two pairs of distinct binding sites is occupied either by CNIH2, CNIH3 or CACNG2, CACNG3. The other harbors CACNG2, CACNG3, CACNG4, CACNG8 or GSG1L. This inner core of AMPAR complex is complemented by outer core constituents binding directly to the GluA/GRIA proteins at sites distinct from the interaction sites of the inner core constituents. Outer core constituents include at least PRRT1, PRRT2, CKAMP44/SHISA9, FRRS1L and NRN1. The proteins of the inner and outer core serve as a platform for other, more peripherally associated AMPAR constituents, including CPT1C. Alone or in combination, these auxiliary subunits control the gating and pharmacology of the AMPAR complex and profoundly impact their biogenesis and protein processing. {ECO:0000269 PubMed:22632720}.
Tissue Specificity: Predominantly expressed in brain (at protein level) and testis. {ECO:0000269 PubMed:12376098, ECO:0000269 PubMed:22632720}.
KEGG pathways: Adipocytokine signaling pathway; AMPK signaling pathway; PPAR signaling pathway
GO function: carnitine O-palmitoyltransferase activity (IEA)
GO process: carnitine metabolic process (IEA); fatty acid beta-oxidation (IEA)
GO component: alpha-amino-3-hydroxy-5-methyl-4-isoxazolepropionic acid selective glutamate receptor complex (IDA); cell junction (IEA); endoplasmic reticulum membrane (IEA); mitochondrial outer membrane (IEA); mitochondrion (IDA); synapse (IEA)
Domains: Acyltransferase ChoActase/COT/CPT